A drug

## Properties
  Formula: C7H11NO7P2
  Exact mass: 283.0011
  Mol weight: 283.11

## Efficacy
  Antiresorptive, Farnesylpyrophosphate synthetase inhibitor

## Targets
  FDPS

## Pathways of the targets
  Terpenoid backbone biosynthesis (hsa00900)

## Class
  Musculo-skeletal system agent
  DG03232  Osteoporosis agent
  DG01600  Bisphosphonate

The drug described above: Risedronic acid (INN)
KEGG drug D08484
Also called: Ridron (TN)

## Classification
  Anatomical Therapeutic Chemical (ATC) classification > M MUSCULO-SKELETAL SYSTEM > M05 DRUGS FOR TREATMENT OF BONE DISEASES > M05B DRUGS AFFECTING BONE STRUCTURE AND MINERALIZATION > M05BA Bisphosphonates > M05BA07 Risedronic acid
  Drug groups > Musculo-skeletal system agent > DG03232  Osteoporosis agent > DG01600  Bisphosphonate > DG00786  Risedronic acid
  Target-based classification of drugs > Enzymes > Transferases (EC2) > Alkyl/Aryl transferases > FDPS

## Comment
  Bisphosphonate
  Same as: C08233
  ATC code: M05BA07
  Chemical structure group: DG00786
  Product (DG00786): D00942<US> D03234<JP/US> D11570<US>

## Cross-references
  CAS: 105462-24-6
  PubChem: 96025170
  ChEBI: 8869
  PDB-CCD: RIS[PDBj]
  LigandBox: D08484
  J-GLOBAL: J476.065D
